FBXW7 (F-box and WD repeat domain containing 7)
Signalling relations curated in SPIKE. Organism: Homo sapiens.

- Member of: SCF (complex); PARK2-FBXW7-CUL1 (complex)
- Upstream: USP28 inhibits (-) the regulation of MYC by FBXW7 by physical interaction, acting on FBXW7 [Albihn 2010, PMID 20399964]
- Upstream: ATM regulates (effect not stated) FBXW7 by phosphorylation [Matsuoka 2007, PMID 17525332]
- Upstream: TP53 activates (+) FBXW7 by transcription regulation [Kimura T 2003, PMID 12824889]
- Downstream: FBXW7 inhibits (-) MYC by ubiquitination [Wei 2005, PMID 16023596]
- Downstream: FBXW7 inhibits (-) NOTCH1 by ubiquitination [Oberg 2001, PMID 11461910] [Galli 2010, PMID 20571051]
- Downstream: FBXW7 inhibits (-) CCNE1 by ubiquitination [Kimura T 2003, PMID 12824889]
- Downstream: FBXW7 inhibits (-) NOTCH4 by ubiquitination. In mice [Mao 2004, PMID 15592418]
- Downstream: FBXW7 inhibits (-) AURKA by ubiquitination [Mao 2004, PMID 15592418]
- Downstream: FBXW7 inhibits (-) NCOA3 by ubiquitination [Tan 2008, PMID 18541364]
- Downstream: FBXW7 inhibits (-) PPARGC1A by ubiquitination [Tan 2008, PMID 18541364]
- Downstream: FBXW7 inhibits (-) SERBP1 by ubiquitination [Tan 2008, PMID 18541364]
- Downstream: FBXW7 inhibits (-) JUN by ubiquitination [Arbyn 2009, PMID 18930588]
- Downstream: FBXW7 inhibits (-) TP63 by ubiquitination [Galli 2010, PMID 20571051]
- Interacts with: HSPG2 (IP) [PMID 16713569]; WDR97 (Y2H) [PMID 17145710]; HK2 (IP) [PMID 16713569]; ATP1A3 (IP) [PMID 16713569]; PRIM1 [PMID 14743216]; SHPRH (IP) [PMID 16169070]; SUMF2 (IP) [PMID 16169070]; NOTCH4 [PMID 11585921]; NOTCH1 (IP) [PMID 11425854, 16713569]; NFKB2 (Y2H) [PMID 14743216, 17145710]; MYC (Y2H) [PMID 17145710, 20399964]; MYCN (IP) [PMID 19111882, 20399964]; SKP1 (Y2H) [PMID 11585921, 15070733, 17145710]; CUL1 [PMID 14603323]; CCNE1 [PMID 11533444]; LINGO1 (IP) [PMID 16169070]; ARL6IP1 (IP) [PMID 16169070]